TXA2 biosynthesis and assessment
The crucial role of thromboxane A2 in colorectal cancer development and metastasis: a key target for anticancer therapy. Sara Di Berardino, et al. Front Pharmacol. 2026 Apr 30;17(NA). PMC13171858, F2

(A) TXA2 biosynthesis and assessment. The biosynthetic pathway of TXA2 involves three enzymatic steps: (i) cytosolic phospholipase A2 (cPLA2), which contribute to the releases of AA from membrane phospholipids; (ii) the conversion of AA firstly into prostaglandin (PG)G2 by the cyclooxygenase (COX) activity of COX-1 and COX-2; then, PGG2 is reduced to PGH2 by their peroxidase activity; and (iii) TXA2 synthase (TXAS), which transforms PGH2 to TXA2 (Patrignani and Patrono, 2015). COX-1 is constitutively and ubiquitously expressed in the body (Patrignani and Patrono, 2015; Ricciotti and FitzGerald, 2011). It is highly expressed in platelets, and the coordinated activity of COX-1 and TXAS produces large amounts of TXA2 (Patrignani and Patrono, 2015; Ricciotti and FitzGerald, 2011). TXA2 is chemically unstable with a very short half-life (approximately 30 s), thus it is rapidly hydrolyzed to TXB2, which is subjected to dehydrogenation to 11-dehydro-TXB2, and to β-oxidation to 2,3-dinor-TXB2 by the enzymatic activities in liver, lung, and kidney. TXB2 is measured in serum and reflects the maximal biosynthetic capacity of platelets to generate TXA2 in response to endogenously formed thrombin during whole-blood clotting after 1 h of incubation at 37 °C. TXB2 levels can be measured in plasma-rich platelets (PRP) or in the supernatant of washed platelets after stimulation with different stimuli (AA, collagen, ADP). In vivo, systemic TXA2 biosynthesis is evaluated by measuring urinary levels of 2,3-dinor-TXB2 and 11-dehydro-TXB2 (TXM), with TXM being a major enzymatic metabolite. (B) Platelet targets as potential candidates for developing safe anti-thrombotic agents: inhibitors of PIM kinase, 12-LOX, and PDI. AA is also metabolized by platelet-type 12-LOX (pl12-LOX) that generates 12-HpETE. (hydroperoxyeicosatetraenoic acid). Cellular peroxidases can reduce HpETE to monohydroxy fatty acids (HETEs). TXA2 and 12S-HETE are released and can potentiate platelet activation by interacting with specific G-protein-coupled receptors, TP and GPR31, respectively. A substantial quantity of 12-HETE is esterified into six distinct phospholipid species, consequently modifying platelets to exhibit a procoagulant phenotype. 12S-HETE has been shown to stimulate NADPH oxidases (NOX), and thus enhances the production of ROS (reactive oxygen species), which are known to potentiate platelet activation. Phosphorylation of TPα within the intracellular loop by the serine/threonine-protein kinase pim-1 (PIM1) maintains TPα surface expression and regulates TXA2-dependent functional responses. Protein disulfide isomerase (PDI) is localized within platelet T-granules and on the cellular surface. ML-355 inhibits pl12-LOX activity. TXA2 biosynthesis is inhibited by aspirin, which affects COX-1 activity; PIM kinase inhibitors reduce the constitutive surface expression of the TXA2 receptors TPαRs; ML-359 and isoquercetin inhibit PDI

Candidate Homo sapiens genes, from OCR of the figure and alias matching: MT-CO1, TPR, PC, GPR31, LOX
